Organism: Methylibium petroleiphilum PM1
Source: RegPrecise 3
Regulator type: Transcription factor
Regulation mode: activator
Size: 2 genes in 1 operons
Method: comparative genomics reconstruction; positions are relative to the first gene's start codon

Regulated operons:
- merT-merP. Site: ACTCCGTACTCAGGTACGTACC at -57 (score 5.6). Genes: merT (Mpe_A1662): Mercury uptake inner membane protein; merP (Mpe_A1663): Periplasmic mercury (+2) binding protein.

Regulon: MerR regulon
Biological process: Mercury resistance
Effector: Mercury ion, (Hg2+)
Regulator family: MerR
Regulator locus tag: Mpe_A1661
Regulog: MerR - Comamonadaceae
